Curated chemical-gene interactions, Comparative Toxicogenomics Database
Organism: Rattus norvegicus

The compound affects the expression of mRNA:
- A2m, Aaas, Aacs, Aadat, Aagab, Aamp, Aass, Abca1, Abca3, Abca6, Abca8a, Abcb11, Abcb1b, Abcb7, Abcb8, Abcc1, Abcc3, Abcd2, Abce1, Abcf1, Abcf2, Abcf3, Abcg2, Abcg5, Abhd1, Abhd2, Abt1, Acaa1a, Acaca, Acadm, Acadsb, Acat1, Acat2, Acbd3, Aco1, Aco2, Acot1, Acot12, Acot2, Acot7, Acox1, Acp1, Acp2, Acp6, Acsl1, Acsl5, Acsm1, Acss2, Actn1, Actn4, Actr10, Actr6, Acy1, Acyp1, Adam17, Adam8, Adam9, Adamts7, Adarb1, Add1, Srebf1, Adgre5, Adhfe1, Adpgk, Adprhl1, Adrm1, Adsl, Adss2, Aen, Aff4, Afg3l2, Afm, Aga, Aggf1, Agpat3, Agt, Agxt2, Ahcyl1, Ahdc1, Ahsa2, Ahsg, Aimp1, Ak4, Akap11, Akap13, Akap8, Akap8l, Akap9, Akr1a1, Akr1c1, Akr1c8, Akr1e2, Akr7a3, Alad, Alas2, Alb, Alcam, Aldh1a1, Aldh1a3, Aldh1l1, Aldh1l2, Aldh6a1, Aldh7a1, Alg1, Alg12, Alg2, Alg3, Alg5, Alg8, Alkbh3, Alms1, Amacr, Anapc1, Anapc2, Anapc4, Anapc5, Anapc7, Angel2, Angptl2, Ankh, Ank3, Ankfy1, Ankra2, Ankrd13d, Ankrd24, Ankrd39, Anp32e, Anxa11, Anxa13, Anxa4, Anxa6, Anxa7, Aoc3, Aox1, Aox3, Ap1b1, Ap1g1, Ap2a1, Ap2a2, Ap2b1, Ap3m1, Apaf1, Apba2, Apc, Apcs, Aph1b, Apip, Aplp2, Apoa1, Apob, Apobec1 (PMID 21346803)
- Apom, App, Appbp2, Aprt, Aqp8, Arcn1, Arfgap1, Arfgef2, Arfrp1, Arhgap17, Arhgap32, Arhgap33, Arhgap39, Arhgap5, Arhgdia, Arhgef1, Arhgef12, Arhgef15, Arhgef3, Arhgef5, Arid1a, Arid2, Arih1, Arih2, Arl6ip4, Armc8, Arpc3, Arpc5l, Arpp19, Arsa, Arsl, Arv1, Asah1, Asah2, Ascl1, Asf1a, Ash1l, Ash2l, Asns, Atad3a, Atf1, Atg16l1, Atic, Atn1, Atp11c, Atp13a1, Atp1b3, Atp2a2, Atp2b1, Atp2b2, Atp5f1a, Atp5f1b, Atp5if1, Atp5mc3, Atp6ap2, Atp6v1d, Atp7b, Atrx, Atxn10, Atxn2, Auh, Aurka, Aurkaip1, Aurkc, Avp, Avpi1, Azin1, Bag5, Bag6, Baiap2, Banf1, Bax, Baz1b, Baz2b, Bbox1, Bbs7, Bcap29, Bccip, Bcl2l2, Bco1, Bcs1l, Bdh1, Bdh2, Becn1, Bhmt, Bid, Bin1, Birc3, Blmh, Bmf, Bmp6, Bms1, Bnip3l, Bop1, Bphl, Bpnt1, Braf, Brd3, Brf2, Brwd1, Bspry, Btbd3, Btbd9, Btf3, Bub3, Bud31, Bysl, Bzw1, C1galt1c1, C1qbp, C1s, C2cd2l, C4a, C4bpa, C5, C6, C8a, Ca3, Cab39, Cabin1, Cables2, Cacybp, Cad, Cadps, Calm1, Calm2, Calu, Camk1g, Camlg, Cand1, Capn2, Capns1, Caprin1, Capza2, Ca1, Carhsp1, Cask, Caskin2, Casp2, Casp3, Casp6, Casp7, Cast, Catsper2, Cav2, Cblb, Cblc, Cbll1, Cbr1, Cbx5 (PMID 21346803)
- Cbx7, Cc2d1b, Ccdc51, Ccl27, Ccnc, Ccnd1, Ccndbp1, Ccne1, Ccng1, Ccnh, Ccnt2, Cct2, Cct3, Cct4, Cct5, Cct6a, Cct7, Cd151, Cd164, Cd2ap, Cd2bp2, Cd302, Cd320, Cd81, Cdadc1, Cdc123, Cdc16, Cdc25b, Cdc27, Cdc37l1, Cdc42bpb, Cdc42ep5, Cdc73, Cdh1, Cdipt, Cdk16, Cdk19, Cdkn1a, Cdkn1c, Cdkn3, Cdyl2, Cebpz, Cemip2, Cep350, Cep78, Cep85, Cert1, Ces2, Ces1d, Cetn2, Cetn3, Cfap20, Cfh, Cfi, Cfl1, Cgrrf1, Chchd1, Chchd6, Chd1, Chd4, Chd7, Chd8, Chek2, Cherp, Chordc1, Chp1, Chrd, Chrnb4, Chst7, Chuk, Cib1, Cilk1, Ckap5, Clasp1, Clasp2, Clcc1, Clcf1, Clcn4, Clcn6, Cldn1, Clip1, Clpb, Clptm1, Clybl, Cmas, Cmtm8, Cndp2, Cnih1, Cnot10, Cnot2, Cntf, Cntrob, Cog1, Cog3, Cog6, Cog7, Col18a1, Comtd1, Copb1, Copb2, Copg1, Cops3, Cops7a, Copz1, Coq10a, Coq3, Cox15, Cox17, Cp, Cpa2, Cpb2, Cpeb2, Cpne3, Cpox, Cpq, Cps1, Cpsf1, Cpsf2, Cpsf6, Cpz, Cr1l, Crat, Crb3, Creb3, Crebbp, Crim1, Cript, Crnkl1, Crot, Cryab, Cse1l, Csf1, Csk, Csnk1a1, Csnk1g3, Csnk2a1, Csrp2, Cstb, Cstf3, Ctbp1, Ctnnal1, Ctnnb1, Ctnnbl1, Ctsa, Ctse, Cul2, Cul3, Cul4b, Cutc, Cxadr (PMID 21346803)
- Cxcl11, Cxcl12, Cyb5r3, Cycs, Cyfip1, Cyfip2, Cyp1a1, Cyp20a1, Cyp26a1, Cyp2c23, Cyp2c7, Cyp2c22, Cyp2d3, Cyp2d4, Cyp2d2, Cyp2j4, Cyp2j3, Cyp2t1, Cyp3a9, Cyp3a18, Cyp3a62, Cyp4a1, Cyp4f4, Cyp51, Da2-19, Daam1, Dapk1, Dazap1, Dbil5, Dcaf13, Dcakd, Dctn1, Dctn3, Dctn5, Dctn6, Dctpp1, Dcxr, Ddah1, Ddb1, Ddhd1, Ddx1, Ddx18, Ddx19b, Ddx20, Ddx21, Ddx23, Ddx24, Ddx25, Ddx39a, Ddx3x, Ddx46, Ddx56, Ddx59, Def8, Defb50, Dffa, Dgat1, Dgat2, Dgka, Dgkz, Dhcr24, Dhodh, Dhtkd1, Dhx30, Dhx36, Diablo, Diaph1, Dio3, Disp1, Dlat, Dld, Dlst, Dmac2l, Dmap1, Dmbt1, Dmd, Dmgdh, Dmxl1, Dnah1, Dnaja1, Dnaja2, Dnaja4, Dnajb4, Dnajb9, Dnajc10, Dnajc11, Dnajc13, Dnajc17, Dnajc2, Dnajc7, Dnajc9, Dnd1, Dnm1l, Dnm2, Dnmt1, Dnttip2, Dock2, Dock3, Dop1b, Dph5, Dpm2, Dpp4, Dpp8, Dpy30, Dpyd, Dpys, Dram2, Rbm45, Drc3, Drd5, Drosha, Dsc2, Dsp, Dst, Dus1l, Dus2, Dusp22, Dut, Dxo, Dync1h1, Dync1i2, Dync1li2, Dynll1, Dynll2, Dyrk1a, Ebna1bp2, Ebp, Ece1, Echdc1, Echdc2, Edf1, Eea1, Eef1b2, Eef1d, Eef1g, Eef2k, Efna1, Eftud2, Egf, Egln1, Egr1, Ehhadh, Lbp, Ehmt2, Eif2a, Eif2ak4, Eif2b2, Eif2b3, Eif2b4, Eif2b5, Eif2s1 (PMID 21346803)
- Eif2s2, Eif2s3, Eif3a, Eif3b, Eif3c, Eif3d, Eif3l, Eif4a1, Eif4a2, Eif4b, Eif4e, Eif4e2, Eif4g2, Eif4h, Eif5, Eif6, Elf2, Ell3, Elmo2, Eloa, Elovl5, Elovl6, Elp1, Elp2, Elp5, Elp6, Emc6, Emcn, Emilin1, Enc1, Eno1, Enpep, Enpp1, Enpp2, Enpp3, Entpd5, Ep400, Epb41l3, Epb41l5, Epcam, Ephx1, Epor, Eps8l2, Erap1, Ercc3, Ercc5, Ercc6, Erg, Ermp1, Ero1a, Esrra, Esyt1, Etf1, Etnk1, Evl, Ewsr1, Exoc1, Exoc8, Exosc4, Exosc7, Exosc9, Eya3, Ezh1, F12, F2, F5, F8, F9, Fads1, Fads2, Faim, Fars2, Farsa, Farsb, Fas, Fasn, Fastk, Fat1, Fbh1, Fbp1, Fbxl17, Fbxl3, Fbxo11, Fbxo21, Fbxo22, Fbxo38, Fbxo42, Fbxw8, Fcgr2b, Fcmr, Fcsk, Fdft1, Fem1b, Fem1c, Fen1, Fermt2, Fgb, Fgfr1op2, Fgfrl1, Fgg, Fkbp14, Fkbp1a, Fkbp5, Fkbpl, Fkrp, Flcn, Flii, Flnb, Flot1, Fmo1, Fnta, Foxn1, Foxp1, Ftsj1, Ftsj3, Fuca2, Fxr1, Fzd1, G3bp1, G6pc1, Gaa, Gab2, Gabarapl2, Gadd45gip1, Gale, Galnt2, Gapdh, Gapvd1, Gars1, Gart, Drc4, Gc, Gcdh, Gch1, Gck, Gclc, Gemin2, Gemin8, Gfm2, Gfpt1, Ggps1, Gimap1, Gimap5, Git2, Gjb2, Glg1, Glrx2, Glrx3, Gls2, Glt8d1 (PMID 21346803)
- Gmfb, Gmnn, Gmppa, Gmppb, Gmpr2, Gmps, Gnai3, Gnb1, Gng11, Gnl1, Gnl2, Golga2, Golga3, Golgb1, Gosr1, Gosr2, Gpaa1, Gpank1, Gpd2, Gphn, Gpi, Gpld1, Gpn2, Gpn3, Gprasp1, Gprasp3, Gpx1, Gramd1a, Gramd2b, Grin1, Grk2, Grtp1, Gsk3b, Gsr, Gss, Gstm1, Gstm3, Gstm4, Gstm5, Gtf2f1, Gtf2f2, Gtf2h1, Gtf2h2, Gtf3a, Gtf3c1, Gtf3c2, Gtf3c3, Gtpbp4, Gtpbp8, Gucy1a1, Guk1, Gusb, Gyg1, Gzmk, RT1-T18, H3f3b, Habp2, Hace1, Hacl1, Hadh, Hadha, Hadhb, Hamp, Hao1, Hars2, Hat1, Haus1, Hbs1l, Hccs, Hcfc1, Hcn2, Hdac10, Hdac6, Hdac8, Hddc2, Hddc3, Hdgf, Hdgfl2, Hdlbp, Heatr1, Hebp2, Herc1, Herc2, Herc3, Hes1, Hes6, Hexb, Hgh1, Hgs, Hibadh, Hip1r, Hipk2, Hivep3, Hmgb1, Hmgcr, Hmgn1, Hmgn2, Hmgn3, Hnf1b, Hnrnpa1, Hnrnpa3, Hnrnpab, Hnrnpc, Hnrnpdl, Hnrnph1, Hnrnpk, Hnrnpll, Hnrnpm, Hnrnpu, Hook3, Hoxa7, Hpd, Hras, Hrg, Hsd11b1, Hsd17b12, Hsd17b13, Hsd17b4, Hsf4, Hsp90aa1, Hspbap1, Hspd1, Hspe1, Hsph1, Htatip2, Htatsf1, Htra4, Htt, Iars1, Icam1, Id3, Ide, Idh3a, Ifi30, Ifi47, Ifitm6, Ighmbp2, Igtp, Ihh, Ik, Ikbkb, Il15, Il17b, Il1b, Il1rap, Ilf3, Ilk, Immt, Impa1, Impa2 (PMID 21346803)
- Impdh1, Impdh2, Inpp1, Inpp4a, Inpp4b, Inpp5e, Ins2, Insig1, Ip6k1, Ip6k2, Ipo13, Ipo4, Ipo9, Ipp, Irak4, Ireb2, Irs2, Isca2, Itga5, Itgae, Itgav, Itgb1, Itgb1bp1, Itih1, Itih3, Itih4, Itm2a, Itpa, Itpr1, Itpr2, Itsn1, Ivns1abp, Jak1, Jph1, Jph3, Jpt1, Jtb, Jun, Kalrn, Kat14, Kat6a, Kat7, Katna1, Kcnc3, Kcnj5, Kctd3, Kdm6b, Kdr, Khdrbs1, Kif12, Kif21a, Kif3a, Kif3b, Kif5b, Kifc3, Klc1, Klc2, Klhdc2, Klhl12, Klhl17, Klhl22, Klhl8, Klk9, Klrd1, Kmo, Kmt2a, Kng1, Kpna2, Kpna3, Kpnb1, Krt18, Ktn1, L2hgdh, L3mbtl3, Lactb, Lamtor3, Lamtor5, Lancl2, Lap3, Laptm5, Large2, Larp1, Larp4b, Lars1, Las1l, Lcmt1, Ldha, Lect2, Leng9, Leo1, Lepr, Lgals2, Lifr, Lig3, Lig4, Lims1, Lipc, Lipe, Lipt1, Lman1, Lmna, Lmo7, Lpin1, Lpin2, Lrba, Lrp1, Lrp12, Lrp2, Lrrc42, Lrrc59, Lrrc8d, Lrrfip1, Lrrfip2, Lsamp, Lsg1, Lsm14a, Lsm4, Lss, Lta4h, Ltb, Ltbp4, Lto1, Ltv1, Luzp1, Ly6c, Lyar, Lyplal1, Lztfl1, Lzts2, Macroh2a1, Mad2l1, Madd, Maf1, Mafb, Mafg, Mafk, Maged1, Magt1, Malt1, Man1a1, Man1a2, Manba, Maob, Map2k1, Map2k2, Map2k3, Map3k11, Map3k3, Map3k4, Map3k6 (PMID 21346803)
- Map3k7, Map4k2, Map7, Mapk1, Mapk6, Mapre3, Marchf5, Marf1, Mark2, Mark3, Masp1, Mast2, Mat1a, Matr3, Mb, Mbd3, Mbd6, Mbl1, Mccc1, Mccc2, Mcm3ap, Mdc1, Mdm2, Mdm4, Me3, Med17, Med30, Med6, Men1, Metap2, Mettl2a, Mettl3, Mfge8, Mfn1, Mfsd1, Mgmt, Mib1, Mical2, Micu1, Mix23, Mkln1, Mkrn2, Mlh1, Mlh3, Mllt6, Mmaa, Mmachc, Mmp19, Mmrn2, Mnat1, Moap1, Mon2, Mpg, Mphosph10, Mrc1, Mre11, Mrfap1, Mrpl1, Mrpl12, Mrpl17, Mrpl19, Mrpl24, Mrpl3, Mrpl32, Mrpl38, Mrpl41, Mrpl44, Mrpl45, Mrpl46, Mrpl47, Mrpl49, Mrpl51, Mrpl55, Mrpl58, Mrpl9, Mrps14, Mrps18a, Mrps23, Mrps25, Mrps30, Mrps31, Mrps34, Mrps5, Mrs2, Msl2, Msra, Mst1, Msx2, Mta3, Mtdh, Mterf1, Mterf2, Mtf1, Mtf2, Mtfmt, Mtfr1, Mtif2, Mtm1, Mtmr2, Mtmr7, Mtmr9, Mto1, Mtor, Mtpap, Mtr, Mtrr, Mtus1, Mug1, Mug2, Mvd, Myadm, Mybbp1a, Myh9, Myo10, Myo5b, Myo9b, Mysm1, Naa10, Naa15, Naa35, Nabp2, Nadsyn1, Nagk, Nagpa, Nap1l1, Napg, Narf, Nat8, Nbeal2, Ncbp1, Nucleolin, Ncln, Ncoa4, Ncoa6, Ncor2, Ncstn, mt-Nd5, Nde1, Ndfip1, Ndor1, Ndst1, Ndufa1, Ndufaf4, Ndufs1, Nedd1, Nedd4, Nedd4l, Nedd8, Nedd9, Nek7 (PMID 21346803)
- Nek8, Nek9, Nelfa, Nelfe, Nemf, Nenf, Neu1, Nfe2l2, Nfic, Nfkb1, Nfyb, Nfyc, Egfl8, Ngly1, Ngrn, Nhlrc2, Nicn1, Ninj2, Nisch, Nkap, Nle1, Nmb, Nmd3, Nme1, Nme7, Nmnat1, Nmnat3, Nnt, Nob1, Noc4l, Nol3, Nol9, Nhp2, Nolc1, Nono, Nop56, Nostrin, Noxa1, Npdc1, Npepps, Npm1, Npr1, Nptn, Nqo1, Nr1h3, Nr2f6, Nr3c1, Nrbf2, Nrdc, Nrg1, Nrtn, Nrxn2, Nsa2, Nsdhl, Nsfl1c, Nsmce3, Nsun2, Nt5c3b, Nthl1, Ntsr2, Nub1, Nubp2, Nubpl, Nucb2, Nucks1, Nudc, Nudcd2, Nudt16, Nudt4, Nudt5, Nudt9, Nufip1, Numb, Nup153, Nup155, Nup205, Nup210, Nup35, Nup37, Nup50, Nup85, Nup88, Nupr1, Nvl, Nxf1, Oat, Ocrl, Odc1, Odf2, Oga, Ogfr, Ogn, Ogt, Opa1, Optn, Or14n1, Or2v2, Or4c12, Or52m1, Or52s6, Or56a5, Or6al2, Or7g23, Orc2, Orc4, Ormdl2, Osbpl9, Osgepl1, Otc, Otop3, Otud4, Otud5, P2ry1, P2ry4, P4ha1, P4ha2, Pa2g4, Pabpc4, Pabpn1, Pacsin2, Paf1, Pafah1b1, Pafah1b2, Pak1, Pals1, Panx2, Pard6a, Pard6b, Parl, Parp16, Parp4, Parp9, Pars2, Parvb, Pbxip1, Pc, Pcca, Pccb, Pcdhb22, Pcdhga2, Pcf11, Pck1, Pcm1, Pcmt1, Pcnx3, Pcsk7, Pcyox1, Pdcd11, Pdcd5, Pdcd6ip (PMID 21346803)
- Pdcd7, Pdcl3, Pde4dip, Pdia3, Pdk2, Pdlim1, Pdpk1, Pdrg1, Pdzd2, Pef1, Pex11g, Pex16, Pex19, Pf4, Pfkfb1, Pfkl, Pgap6, Pgm3, Pgrmc2, Phax, Phb2, Phf12, Phf5a, Phlda3, Phldb1, Pi4k2a, Pi4k2b, Pi4ka, Pias1, Pias4, Pick1, Pigb, Pigm, Pigs, Pigt, Pigu, Pigw, Pik3cb, Pik3r2, Pim3, Pin1, Pink1, Pip4p2, Pir, Pitpna, Pkmyt1, Pkn1, Pkn2, Pkp2, Pla2g12a, Pla2g6, Plaa, Plcb1, Plcg1, Pld1, Plec, Plek2, Plg, Plod1, Plod3, Plp2, Plpbp, Plpp2, Plpp6, Pls3, Plxnc1, Pmm1, Pmm2, Pmpcb, Pms2, Pmvk, Pnpla2, Pnpla5, Pnpla7, Pnrc1, Pofut1, Poglut3, Pogz, Pold3, Pole3, Polg2, Polr1h, Polr2b, Polr2f, Polr2g, Polr3e, Polr3k, Pom121, Pon2, Pop4, Pop7, Popdc2, Por, Ppfia1, Ppfia4, Ppfibp1, Ppfibp2, Pphln1, Ppid, Ppig, Ppil1, Ppil3, Ppm1g, Ppp1r10, Ppp1r11, Ppp1r12a, Ppp1r14b, Ppp1r7, Ppp1r8, Ppp2ca, Ppp2cb, Ppp2r1a, Ppp2r2a, Ppp2r2b, Ppp2r2d, Ppp2r5b, Ppp2r5d, Ppp2r5e, Ppp3cc, Ppp4r1, Ppp6c, Ppt2, Ppwd1, Pqbp1, Preb, Prf1, Prickle1, Prim1, Prkab1, Prkacb, Prkag1, Prkcb, Prkce, Prmt1, Prmt3, Prmt5, Proc, Pros1, Prox1, Prpf19, Prpf3, Prpf38a, Prpf40a, Prpf4b, Prpsap2, Prrc2a, Prrg2, Psen1, Psen2, Nr2c1 (PMID 21346803)
- Psma6, Psmb10, Psmb5, Psmc3ip, Psmc5, Psmd1, Psmd12, Psmd13, Psmd2, Psmd4, Psmd6, Psmd7, Psme3, Psme4, Psmg2, Pspc1, Ptbp1, Pter, Ptgis, Ptgr2, Ptk2b, Ptpa, Ptpmt1, Ptpn1, Ptpn11, Ptpn23, Ptpn6, Ptpn9, Ptprd, Ptrh1, Puf60, Pus1, Pvr, Pwp1, Pwwp3a, Pxn, Pygl, Ppa1, Pzp2, Qdpr, R3hcc1, R3hdm1, Rab11a, Rab13, Rab14, Rab1a, Rab24, Rab29, Rab2b, Rab3d, Rab3gap2, Rab7a, Rab8a, Rabep2, Rabepk, Rabggta, Rabl3, Rack1, Rad1, Rad23b, Rae1, Rala, Ralbp1, Ralgapa1, Ran, Ranbp10, Ranbp6, Rangap1, Rap1a, Rapgef1, Raph1, Rarb, Rarres1, Rarres2, Rars1, Rasa1, Rasl2-9, Rassf5, Rbbp6, Rbl2, Rbm10, Rbm19, Rbm27, Rbm28, Rbsn, Rbx1, Rcan2, Rdh11, Recql, Recql4, Recql5, Ren, Reps1, Rere, Rev3l, Rexo1, Rexo2, Rexo4, Rfc5, Rffl, Rgl1, Rgl2, Rgn, Rgs3, Rhbg, Rhob, Rhod, Rhot2, Ribc1, Rilp, Ring1, Riok3, Ripk3, Rlf, Rnase4, Rnaseh1, Rnd3, Rnf10, Rnf113a2, Rnf121, Rnf126, Rnf167, Rnf187, Rnf19a, Rnh1, Rnmt, Rnpep, Ropn1, Rpa2, Rpap1, Rpf2, Rpia, Rpl10a, Rpl13, Rpl15, Rpl17, Rpl18, Rpl27, Rpl31, Rpl35a, Rpl6, Rpl9, Rpn1, Rpn2, Rpp38, Rpp40, Rps10, Rps11, Rps12, Rps13 (PMID 21346803)
- Rps15a, Rps17, Rps19, Rps2, Rps25, Rps27, Rps27a, Rps5, Rps6kc1, Rps7, Rps8, Rragb, Rrm1, Rsad2, Rsbn1, Rsrc1, RT1-A2, RT1-CE4, RT1-CE5, RT1-M3-1, RT1-M6-2, RT1-N3, RT1-S3, Rtf1, Rtn1, Rtn3, Rtn4, Rtp4, Rufy1, Ruvbl1, Rwdd1, Rwdd3, Rwdd4, Rybp, Ryk, S100a10, S100a16, S100g, Sae1, Sall1, Samd8, Samm50, Sap18, Sarm1, Sars2, Sart1, Sat2, Saxo4, Sbds, Sbf1, Sbno1, Sc5d, Scaf8, Scamp1, Scamp2, Scap, Scaper, Scarb2, Scnm1, Scrn3, Scyl1, Sdad1, Sdc2, Sdha, Sds, Sec11a, Sec22a, Sec23a, Sec23b, Sec23ip, Sec24a, Sec24b, Sec31a, Sec61a2, Sec63, Sectm1b, Sel1l, Selenop, Senp3, Senp6, Sephs1, Septin9, Serinc3, Serinc5, Serpina3c, Serpina3m, Serpina4, Serpina6, Serpina7, Serpinc1, Serpinf1, Serping1, Sertad2, Set, Sez6, Sez6l2, Sf1, Sf3a1, Sf3b2, Sf3b3, Sfpq, Sfxn4, Sgpl1, Sh3bgrl, Sh3gl3, Sh3pxd2a, Shank3, Shc1, Siah2, Sik1, Sil1, Sirt5, Siva1, Skic2, Skic8, Ift172, Slc10a1, Slc12a4, Slc12a7, Slc12a9, Slc13a3, Slc14a1, Slc15a4, Slc16a11, Slc16a6, Slc17a1, Slc17a2, Slc19a2, Slc20a1, Slc22a17, Slc25a14, Slc25a17, Slc25a19, Slc25a22, Slc25a25, Slc25a27, Slc27a2, Slc2a2, Slc30a5, Slc30a6, Slc30a7, Slc35b2, Slc35d2, Slc37a4, Slc38a6, Slc39a11, Slc39a13, Slc39a14, Slc39a7, Slc39a8 (PMID 21346803)
- Slc3a2, Slc41a2, Slc44a4, Slc49a4, Slc4a1ap, Slc6a13, Slc6a8, Slc7a5, Slc9a6, Slco1a5, Slco1a6, Slco2b1, Slu7, Smagp, Smarca5, Smc1a, Smc3, Smpd2, Smpdl3a, Smu1, Smyd3, Smyd5, Snap23, Snap29, Snf8, Snrnp200, Snrpa, Snrpd1, Snupn, Snx15, Snx19, Snx27, Snx7, Son, Sorl1, Sos2, Sox30, Sox4, Sox6, Spa17, Spag9, Sparcl1, Spast, Spg7, Sphk2, Spice1, Spsb2, Spsb3, Sptan1, Sptbn1, Sptbn2, Sptbn5, Sptlc1, Sqle, Srd5a1, Srebf2, Srek1, Srp54a, Srp68, Srpk2, Srpra, Srrm1, Srsf10, Srsf2, Srxn1, Ssb, Ssrp1, St3gal6, Stag2, Stard3nl, Stat3, Stau2, Stip1, Stk10, Stk38, Stmn3, Strn3, Strn4, Sts, Stx12, Stx17, Stx4, Stx8, Stxbp3, Stxbp5, Sucla2, Suclg2, Suco, Sufu, Sugp2, Sugt1, Sulf2, Sult1a1, SULT1C1, Sult1c2, Sult1c2a, Sumo1, Supt16h, Supt5h, Supt6h, Supv3l1, Surf2, Surf6, Svbp, Syap1, Vamp7, Syk, Sympk, Syncrip, Syvn1, Tac3, Tada2a, Taf1, Taf11, Taf5, Taf6, Taf6l, Taf9, Taf9b, Tanc1, Taok1, Tap1, Tardbp, Tax1bp1, Tax1bp3, Tbc1d10b, Tbc1d17, Tbc1d19, Tbc1d20, Tbcb, Tbce, Tbl1xr1, Tbl3, Tbrg1, Tcerg1, Tcf12, Tchp, Tcirg1, Tcp1, Tcp11l2, Tdg, Tdrd3, Tecr, Tent2, Tep1, Tesk1, Tex2, Tfb1m, Tfb2m, Tfg (PMID 21346803)
- Tfip11, Tfrc, Thbs4, Thoc1, Thoc5, Thop1, Thrsp, Thyn1, Tial1, Timeless, Timm10, Timm13, Timm22, Timm23, Timm8a1, Timm9, Tinf2, Tjp2, Tjp3, Tk2, Tlcd4, Tlk1, Tlk2, Tlnrd1, Tlr6, Tm2d1, Tm4sf4, Tm7sf2, Tm9sf2, Tm9sf4, Tmed3, Tmem106a, Tmem109, Tmem11, Tmem132a, Tmem147, Tmem237, Tmem63a, Tmem9b, Tmlhe, Tmod1, Tmod4, Tmub1, Tmx2, Tnfaip8, Tnfrsf11a, Tnfrsf12a, Tnfrsf1a, Cnot12, Tnks2, Tnpo1, Tnpo3, Tnrc6b, Tns2, Tob2, Tomm20, Tomm22, Tomm70, Top1mt, Top3b, Tor3a, Tox, Tp53, Tpcn2, Tpd52l2, Tpm1, Tpm3, Tpp1, Tpp2, Tradd, Ift54, Traf6, Trak2, Trappc3, Trappc4, Trim24, Trim28, Trim37, Trim42, Trim69, Trio, Trip12, Trit1, Trmt10a, Trmt10b, Trmt11, Trmt2a, Trnt1, Tp53bp2, Tp53inp1, Tp53inp2, Trpm4, Trub1, Tsc2, Tsen2, Tspan17, Tspo, Ttc1, Ttc17, Ttc9c, Ttll1, Tuba1c, Tuba4a, Tubb2b, Tubb6, Tubg1, Tubgcp5, Tusc3, Twf1, Twnk, Txn1, Txndc9, Txnl1, Txnrd1, Tyms, U2af1l4, Uap1l1, Ubap1, Ubap2, Ube2a, Ube2k, Ube2m, Ube2v2, Ube4b, Ubl4a, Ubl7, Ublcp1, Ubqln1, Ubr4, Ubr5, Uchl3, Uchl5, Ugdh, Uggt1, UGT1A6, Ugt2b1, Umps, Unc119, Uncx, Csde1, Upf3a, Uqcrb, Uqcrc2, Uros, Usp1, Usp10, Usp14, Usp15, Usp16, Usp19 (PMID 21346803)
- Usp2, Usp24, Usp25, Usp32, Usp33, Usp36, Usp38, Usp39, Usp47, Usp48, Usp7, Usp9x, Utp14a, Utp4, Vac14, Vapa, Vars2, Vat1, Vcl, Vcp, Vcpip1, Vdac2, Vezt, Vhl, Vill, Vkorc1, Vnn1, Vps11, Vps13b, Vps16, Vps33a, Vps33b, Vps36, Vps45, Vps4a, Vps4b, Vps52, Vps53, Wars1, Wasf2, Washc3, Wbp11, Wbp4, Wdfy3, Wdr12, Wdr13, Dcaf4, Wdr24, Wdr31, Dcaf10, Wdr36, Wdr44, Wrap53, Wdsub1, Wfdc2, Whrn, Wipi2, Wsb2, Wwp1, Xab2, Xcl1, Xiap, Xpa, Xpnpep1, Xpnpep2, Xpo1, Xpo4, Xrcc4, Xrcc5, Xrn2, Yars1, Ybx3, Yipf1, Yipf3, Yme1l1, Ythdf2, Ywhab, Ywhae, Ywhag, Ywhah, Ywhaq, Zbtb17, Zbtb20, Zbtb4, Zbtb7a, Zbtb7b, Zc3h14, Zc3h18, Zc3h7b, Zc3hc1, Zcchc4, Zcchc8, Zcrb1, Zdhhc23, Zdhhc9, Zfp148, Zfp219, Zfp276, Zfp281, Zfp335, Zfp384, Zfp422, Zfp444, Zfp446, Zfp503, Zfp513, Zfp53, Zfp574, Zfp592, Zfp598, Zfp612, Zfp622, Zfp638, Zfp64, Zfp688, Zfyve26, Zfyve9, Zkscan3, Zmym4, Zfp18, Zfp507, Zfp511, Zfp593, Zng1a, Znrf1, Zswim3, Zw10, Zwint (PMID 21346803)

Compound: 2,6-dinitrotoluene (MeSH C023514)
